trypanothione synthase
Rhea reaction RHEA:21532

Enzyme classification: EC 6.3.1.9, trypanothione synthase
Equation: glutathionylspermidine + glutathione + ATP = trypanothione + ADP + phosphate + H(+)
Left side:
- glutathionylspermidine [glutathionylspermidinium(2+)]: CHEBI:57835; formula C17H36N6O5S, charge 2; SMILES [NH3+]CCCC[NH2+]CCCNC(=O)CNC(=O)[C@H](CS)NC(=O)CC[C@H]([NH3+])C(=O)[O-]
- glutathione [glutathionate(1−)]: CHEBI:57925; formula C10H16N3O6S, charge -1; SMILES [NH3+][C@@H](CCC(=O)N[C@@H](CS)C(=O)NCC(=O)[O-])C(=O)[O-]
- ATP [ATP(4−)]: CHEBI:30616; formula C10H12N5O13P3, charge -4; SMILES Nc1ncnc2c1ncn2[C@@H]1O[C@H](COP(=O)([O-])OP(=O)([O-])OP(=O)([O-])[O-])[C@@H](O)[C@H]1O
Right side:
- trypanothione [trypanothione(1+)]: CHEBI:58290; formula C27H50N9O10S2, charge 1; SMILES [NH3+][C@@H](CCC(=O)N[C@@H](CS)C(=O)NCC(=O)NCCCC[NH2+]CCCNC(=O)CNC(=O)[C@H](CS)NC(=O)CC[C@H]([NH3+])C(=O)[O-])C(=O)[O-]
- ADP [ADP(3−)]: CHEBI:456216; formula C10H12N5O10P2, charge -3; SMILES Nc1ncnc2c1ncn2[C@@H]1O[C@H](COP(=O)([O-])OP(=O)([O-])[O-])[C@@H](O)[C@H]1O
- phosphate [hydrogenphosphate]: CHEBI:43474; formula HO4P, charge -2; SMILES O=P([O-])([O-])O
- H(+) [hydron]: CHEBI:15378; formula H, charge 1; SMILES [H+]
Reaction SMILES (left to right): [NH3+]CCCC[NH2+]CCCNC(=O)CNC(=O)[C@H](CS)NC(=O)CC[C@H]([NH3+])C(=O)[O-].[NH3+][C@@H](CCC(=O)N[C@@H](CS)C(=O)NCC(=O)[O-])C(=O)[O-].NC1=NC=NC2=C1N=CN2[C@@H]1O[C@H](COP(=O)([O-])OP(=O)([O-])OP(=O)([O-])[O-])[C@@H](O)[C@H]1O>>[NH3+][C@@H](CCC(=O)N[C@@H](CS)C(=O)NCC(=O)NCCCC[NH2+]CCCNC(=O)CNC(=O)[C@H](CS)NC(=O)CC[C@H]([NH3+])C(=O)[O-])C(=O)[O-].NC1=NC=NC2=C1N=CN2[C@@H]1O[C@H](COP(=O)([O-])OP(=O)([O-])[O-])[C@@H](O)[C@H]1O.O=P([O-])([O-])O.[H+]
Status: approved, chemically balanced.
Gene Ontology function: GO:0047479 trypanothione synthase activity
Cross-references: MetaCyc 6.3.1.9-RXN; KEGG R03822

Enzymes curated in Swiss-Prot (2 proteins, 2 organisms):
- Trypanosoma cruzi (strain CL Brener): TRS, Trypanothione synthetase (Q9GT49; experimental; PMID:12121990)
- Crithidia fasciculata: TRS, Trypanothione synthetase (O60993)

Literature: PMID:15537651, PMID:18420578, PMID:12121990, PMID:1304372
